MNXR122415: [histone-H3]-lysine-36 demethylase

Reaction: formaldehyde + CO2 + succinate + a [protein] N6-methyl-L-lysine = 2-oxoglutarate + a [protein] N6,N6-dimethyl-L-lysine + O2
Mass and charge balanced.
Compounds:
- formaldehyde (MNXM1364673; chebi:16842), CH2O, charge 0, SMILES [H]C([H])=O
- CO2 (MNXM13; chebi:16526), CO2, charge 0, SMILES O=C=O
- succinate (MNXM25; chebi:30031), C4H4O4, charge -2, SMILES O=C([O-])CCC(=O)[O-]
- a [protein] N6-methyl-L-lysine (MNXM92620; metacycM:CPD-8901), C7H15N2O*2, charge 1, SMILES [*]N[C@@H](CCCC[NH2+]C)C([*])=O
- 2-oxoglutarate (MNXM1368744; chebi:16810), C5H4O5, charge -2, SMILES O=C([O-])CCC(=O)C(=O)[O-]
- a [protein] N6,N6-dimethyl-L-lysine (MNXM147956; metacycM:CPD-8900), C8H17N2O*2, charge 1, SMILES [*]N[C@@H](CCCC[NH+](C)C)C([*])=O
- O2 (MNXM735438; chebi:15379), O2, charge 0, SMILES O=O

The same reaction in each source database:
- MetaCyc RXN-8660 ([histone-H3]-lysine-36 demethylase; H3-K36-specific demethylase; JHDM1A; JmjC domain-containing histone demethylase 1A; histone demethylase; histone-lysine (H3-K36) demethylase; protein-6-N,6-N-dimethyl-L-lysine,2-oxoglutarate:oxygen oxidoreductase; protein-N6,N6-dimethyl-L-lysine,2-oxoglutarate:oxygen oxidoreductase): a [protein] N6,N6-dimethyl-L-lysine + 2-oxoglutarate + dioxygen => a [protein] N6-methyl-L-lysine + succinate + formaldehyde + CO2
